Curated chemical-gene interactions, Comparative Toxicogenomics Database
Organism: Rattus norvegicus

Interactions in context:
- the compound inhibits the reaction [Acrolein results in increased expression of BAX mRNA] (PMID 29414845)
- the compound inhibits the reaction [Acrolein results in increased expression of BAX protein] (PMID 29414845)
- the compound inhibits the reaction [Acrolein results in decreased expression of BCL2 mRNA] (PMID 29414845)
- the compound inhibits the reaction [Acrolein results in decreased expression of BCL2 protein] (PMID 29414845)
- the compound inhibits the reaction [Hydrogen Peroxide results in increased activity of CASP3 protein] (PMID 31332898)
- the compound inhibits the reaction [[Xanthine co-treated with XDH protein] results in increased cleavage of CASP3 protein] (PMID 26374991)
- Chloroquine inhibits the reaction [the compound inhibits the reaction [Hydrogen Peroxide results in increased activity of CASP3 protein]] (PMID 31332898)
- the compound inhibits the reaction [Alloxan results in decreased expression of CAT protein] (PMID 19393637)
- the compound inhibits the reaction [sodium arsenite results in decreased activity of CAT protein] (PMID 28225195, 29497947)
- the compound inhibits the reaction [sodium arsenite results in decreased expression of COX1 mRNA] (PMID 28225195)
- the compound inhibits the reaction [sodium arsenite results in decreased expression of COX4 mRNA] (PMID 28225195)
- the compound inhibits the reaction [Acrolein results in increased expression of DDIT3 mRNA] (PMID 29414845)
- the compound inhibits the reaction [Acrolein results in increased expression of DDIT3 protein] (PMID 29414845)
- [the compound co-treated with Hydrogen Peroxide] results in increased expression of FGF1 mRNA (PMID 31332898)
- the compound inhibits the reaction [Hydrogen Peroxide results in decreased expression of FGF1 mRNA] (PMID 31332898)
- Chloroquine inhibits the reaction [the compound inhibits the reaction [Hydrogen Peroxide results in decreased expression of FGF1 mRNA]] (PMID 31332898)
- the compound inhibits the reaction [Acrolein results in increased expression of HSPA5 mRNA] (PMID 29414845)
- the compound inhibits the reaction [Acrolein results in increased expression of HSPA5 protein] (PMID 29414845)
- the compound inhibits the reaction [[Xanthine co-treated with XDH protein] results in decreased phosphorylation of HSPB2 protein] (PMID 26374991)
- the compound inhibits the reaction [Hydrogen Peroxide results in increased secretion of IL6 protein] (PMID 31332898)
- Chloroquine inhibits the reaction [the compound inhibits the reaction [Hydrogen Peroxide results in increased secretion of IL6 protein]] (PMID 31332898)
- [Glucose co-treated with the compound] results in increased secretion of INS1 protein (PMID 19393637)
- the compound promotes the reaction [[Xanthine co-treated with XDH protein] results in decreased phosphorylation of JUN protein] (PMID 26374991)
- the compound inhibits the reaction [[Xanthine co-treated with XDH protein] results in increased phosphorylation of MAPKAPK2 protein] (PMID 26374991)
- the compound inhibits the reaction [sodium arsenite results in decreased expression of ND1 mRNA] (PMID 28225195)
- the compound inhibits the reaction [sodium arsenite results in decreased expression of ND2 mRNA] (PMID 28225195)
- the compound inhibits the reaction [sodium arsenite results in decreased expression of and results in decreased activity of SOD2 protein] (PMID 28225195)
- the compound inhibits the reaction [Hydrogen Peroxide results in increased secretion of TNF protein] (PMID 31332898)
- Chloroquine inhibits the reaction [the compound inhibits the reaction [Hydrogen Peroxide results in increased secretion of TNF protein]] (PMID 31332898)
- the compound inhibits the reaction [sodium arsenite results in decreased expression of UCP2 mRNA] (PMID 28225195)
- [the compound co-treated with Hydrogen Peroxide] results in increased expression of VEGFA mRNA (PMID 31332898)

Effects on cell and tissue processes:
- the compound inhibits the reaction [Hydrogen Peroxide results in increased apoptotic process], in Vibrissae, Dermis, Cells, Cultured (PMID 31332898)
- Chloroquine inhibits the reaction [the compound inhibits the reaction [Hydrogen Peroxide results in increased apoptotic process]], in Vibrissae, Dermis, Cells, Cultured (PMID 31332898)
- [Hydrogen Peroxide co-treated with the compound] results in increased autophagosome assembly, in Vibrissae, Dermis, Cells, Cultured (PMID 31332898)
- the compound inhibits the reaction [Hydrogen Peroxide results in decreased cellular metabolic process], in Vibrissae, Dermis, Cells, Cultured (PMID 31332898)
- Chloroquine inhibits the reaction [the compound inhibits the reaction [Hydrogen Peroxide results in decreased cellular metabolic process]], in Vibrissae, Dermis, Cells, Cultured (PMID 31332898)
- the compound inhibits the reaction [sodium arsenite results in decreased cytochrome-c oxidase activity], in Brain, Mitochondria (PMID 28225195)
- the compound inhibits the reaction [Doxorubicin results in increased detection of oxidative stress], in Heart (PMID 24727461)
- [2,4,5,2',4',5'-hexachlorobiphenyl results in increased dopamine catabolic process] which results in increased abundance of the compound, in PC12 Cells (PMID 29233657)
- the compound inhibits the reaction [sodium arsenite results in decreased glutathione biosynthetic process], in Brain (PMID 29497947)
- the compound inhibits the reaction [Doxorubicin results in decreased lipid catabolic process], in Heart (PMID 24727461)
- the compound inhibits the reaction [sodium arsenite results in increased lipid catabolic process], in Brain (PMID 29497947)
- the compound inhibits the reaction [Doxorubicin results in decreased mitochondrion organization], in Heart (PMID 24727461)
- the compound inhibits the reaction [sodium arsenite results in decreased NADH dehydrogenase (ubiquinone) activity], in Brain, Mitochondria (PMID 28225195)
- the compound inhibits the reaction [Acrolein results in increased negative regulation of cell population proliferation], in Myocytes, Cardiac, Cell Line (PMID 29414845)
- the compound inhibits the reaction [Acrolein results in increased positive regulation of apoptotic process], in Myocytes, Cardiac, Cell Line (PMID 29414845)
- the compound inhibits the reaction [[Xanthine co-treated with XDH protein] results in increased positive regulation of cell death], in Myoblasts, Cardiac, Cell Line (PMID 26374991)
- the compound promotes the reaction [[Xanthine co-treated with XDH protein] results in increased positive regulation of ERK1 and ERK2 cascade], in Myoblasts, Cardiac, Cell Line (PMID 26374991)
- the compound inhibits the reaction [[Xanthine co-treated with XDH protein] results in increased positive regulation of reactive oxygen species biosynthetic process], in Myoblasts, Cardiac, Cell Line (PMID 26374991)
- the compound inhibits the reaction [sodium arsenite results in increased protein oxidation], in Brain (PMID 29497947)
- the compound inhibits the reaction [Hydrogen Peroxide results in increased reactive oxygen species biosynthetic process], in Vibrissae, Dermis, Cells, Cultured, Intracellular Space (PMID 31332898)
- Chloroquine inhibits the reaction [the compound inhibits the reaction [Hydrogen Peroxide results in increased reactive oxygen species biosynthetic process]], in Vibrissae, Dermis, Cells, Cultured, Intracellular Space (PMID 31332898)
- the compound inhibits the reaction [sodium arsenite results in increased release of cytochrome c from mitochondria], in Brain (PMID 29497947)
- the compound inhibits the reaction [sodium arsenite results in decreased succinate dehydrogenase (ubiquinone) activity], in Brain, Mitochondria (PMID 28225195)
- the compound inhibits the reaction [sodium arsenite results in decreased superoxide dismutase activity], in Brain (PMID 29497947)

Compound: 3,4-dihydroxyphenylethanol (MeSH C005975)
